Signalling map from SPIKE. Organism: Homo sapiens.

DAPK1 inhibits (-) DAPK1 by phosphorylation. Ser308 [PMID 11579085]
DAPK1 activates (+) DAPK3 by phosphorylation [PMID 15367680]
DAPK1 activates (+) MYL7 by phosphorylation [PMID 11485996, 14600263, 15002035]
DAPK1 activates (+) MYL12B by phosphorylation [PMID 11485996, 14600263, 15002035]
DAPK1 activates (+) MYL10 by phosphorylation [PMID 11485996, 14600263, 15002035]
DAPK1 activates (+) MYL5 by phosphorylation [PMID 11485996, 14600263, 15002035]
DAPK1 activates (+) MYL12A by phosphorylation [PMID 11485996, 14600263, 15002035]
BBC3 inhibits (-) MCL1 by physical interaction [PMID 15694340]
BBC3 inhibits (-) BCL2L1 by physical interaction [PMID 15694340]
BBC3 inhibits (-) BCL2L2 by physical interaction [PMID 15694340]
BBC3 activates (+) BAX by physical interaction [PMID 15574335]
BBC3 inhibits (-) BCL2 by physical interaction [PMID 15694340]
CFLAR inhibits (-) FADD by physical interaction [PMID 9217161]
CFLAR inhibits (-) CASP8 by physical interaction [PMID 9880531]
CFLAR inhibits (-) CASP10 by physical interaction [PMID 9228018, 9289491]
PIDD1 activates (+) CRADD by physical interaction [PMID 15073321]
PIDD1 activates (+) CASP2 by physical interaction [PMID 15073321]
PIDD1 activates (+) RIPK1 by physical interaction [PMID 16360037]
CRADD activates (+) CASP2 by physical interaction [PMID 8985253, 9695946]
CRADD activates (+) RIPK1 by physical interaction [PMID 9044836]
PMAIP1 inhibits (-) MCL1 by physical interaction [PMID 15694340]
PMAIP1 activates (+) BAX by physical interaction [PMID 15705586]
PMAIP1 inhibits (-) BCL2 by physical interaction [PMID 10807576, 15725726]
TNFSF10 inhibits (-) TNFRSF10C by physical interaction [PMID 9082980]
TNFSF10 activates (+) TNFRSF10A by physical interaction [PMID 15538968]
TNFSF10 activates (+) TNFRSF10B by physical interaction [PMID 15538968]
TNFRSF10A activates (+) TNFRSF10B by physical interaction [PMID 9430228]
TNFRSF10A activates (+) TRADD by physical interaction [PMID 9430227, 9430228]
TNFRSF10A activates (+) FADD by physical interaction [PMID 9430227, 9430228]
TNFRSF10A activates (+) RIPK1 by physical interaction [PMID 9430227]
TNFRSF10B activates (+) TRADD by physical interaction [PMID 9430227, 9430228]
TNFRSF10B activates (+) FADD by physical interaction [PMID 9430227, 9430228, 15173180]
TNFRSF10B activates (+) RIPK1 by physical interaction [PMID 9430227]
SH3GLB1 activates (+) BAK1 by physical interaction [PMID 16227588]
SH3GLB1 activates (+) BAX by physical interaction [PMID 11259440, 16227588]
AKT1 inhibits (-) BAD by phosphorylation [PMID 9346240, 9381178, 14737178, 16341064]
ATP activates (+) APAF1 by physical interaction [PMID 9390557]
BIRC7 inhibits (-) CASP3 by physical interaction [PMID 9990849]
BIRC8 inhibits (-) CASP3 by physical interaction [PMID 9990849]
DYNLL1 inhibits (-) BCL2L11 by physical interaction [PMID 10198631, 14561217]
BCL2L11 inhibits (-) MCL1 by physical interaction [PMID 9731710, 15694340]
BCL2L11 inhibits (-) BCL2L1 by physical interaction [PMID 9430630, 9731710]
BCL2L11 inhibits (-) BCL2L2 by physical interaction [PMID 9430630, 9731710]
BCL2L11 activates (+) BAK1 by physical interaction [PMID 12242151]
BCL2L11 activates (+) BAX [PMID 12198137, 12242151, 15721256]
BCL2L11 inhibits (-) BCL2 by physical interaction [PMID 9731710]
MCL1 inhibits (-) BAK1 by physical interaction [PMID 15901672]
FASLG activates (+) FAS by physical interaction [PMID 9126929, 9228058]
FAS activates (+) FADD by physical interaction [PMID 7536190, 7538907, 8967952]
NAIP inhibits (-) CASP3 by physical interaction [PMID 9990849]
PPP1CA activates (+) BAD by dephosphorylation [PMID 10811615]
RPS6KA1 inhibits (-) BAD by phosphorylation [PMID 18039929]
RPS6KA3 inhibits (-) BAD by phosphorylation [PMID 10558990, 10976111, 11983683]
BAD inhibits (-) BCL2L1 by physical interaction [PMID 7834748, 11483855, 11494146, 11583631]
BAD inhibits (-) BCL2L2 by physical interaction [PMID 10381646]
BAD inhibits (-) BCL2 by physical interaction [PMID 7834748, 9463381, 11483855, 11583631]
TNF activates (+) TNFRSF1A by physical interaction [PMID 2158863, 10634209, 19442713]
TNFRSF1A activates (+) TRADD by physical interaction [PMID 7758105, 8565075]
TNFRSF1A activates (+) RIPK1 by physical interaction [PMID 8612133]
TRADD activates (+) TRAF2 by physical interaction [PMID 8565075, 8702708, 10892748]
TRADD activates (+) FADD by physical interaction [PMID 8565075]
TRADD activates (+) RIPK1 by physical interaction [PMID 8612133]
EIF4G2 activates (+) EIF4G2 by translational regulation [PMID 11943866, 18003655]
EIF4G2 activates (+) CDK1 by translational regulation [PMID 18450493]
EIF4G2 activates (+) IRES-mediated translation [PMID 10611228]
EIF4G2 activates (+) APAF1 by translational regulation [PMID 11943866]
EIF4G2 activates (+) XIAP by translational regulation [PMID 11943866]
EIF4G2 activates (+) BIRC2 by translational regulation [PMID 14960583]
EIF4G2 activates (+) BCL2 by translational regulation [PMID 18450493]
CDK1 activates (+) BIRC5 by phosphorylation [PMID 11069302, 12517802]
ROCK1 activates (+) DAPK3 by phosphorylation [PMID 17158456]
ROCK1 activates (+) MYL7 by phosphorylation [PMID 8702756, 11283607]
ROCK1 activates (+) MYL12B by phosphorylation [PMID 8702756, 11283607]
ROCK1 activates (+) MYL10 by phosphorylation [PMID 8702756, 11283607]
ROCK1 activates (+) MYL5 by phosphorylation [PMID 8702756, 11283607]
ROCK1 activates (+) MYL12A by phosphorylation [PMID 8702756, 11283607]
DAPK3 activates (+) MYL7 by phosphorylation [PMID 10356987, 11781833, 15096528]
DAPK3 activates (+) MYL12B by phosphorylation [PMID 10356987, 11781833, 15096528]
DAPK3 activates (+) MYL10 by phosphorylation [PMID 10356987, 11781833, 15096528]
DAPK3 activates (+) MYL5 by phosphorylation [PMID 10356987, 11781833, 15096528]
DAPK3 activates (+) MYL12A by phosphorylation. Ser 19 and Thr20 [PMID 10356987, 11781833, 15096528]
MYL7 activates (+) myosin II [PMID 10047526]
MYL12B activates (+) myosin II [PMID 10047526]
MYL10 activates (+) myosin II [PMID 10047526]
MYL5 activates (+) myosin II [PMID 10047526]
MYL12A activates (+) myosin II [PMID 10047526]
myosin II activates (+) membrane blebbing by dephosphorylation [PMID 9456322]
CASP2 activates (+) TRAF2 by physical interaction [PMID 15590671]
CASP2 inhibits (-) GOLGA3 by proteolytic processing [PMID 10791974]
CASP2 activates (+) BID by proteolytic processing [PMID 11832478]
CASP2 activates (+) RIPK1 by physical interaction [PMID 15590671]
TRAF2 activates (+) RIPK1 by ubiquitination [PMID 8612133, 8702708, 18981220]
TRAF2 activates (+) IKK complex by physical interaction [PMID 10795740]
GOLGA3 inhibits (-) Golgi fragmentation [PMID 9346242]
FADD activates (+) ATG5 by physical interaction [PMID 15778222]
FADD activates (+) CASP8 by physical interaction [PMID 8681376]
FADD activates (+) CASP10 by physical interaction [PMID 11717445]
FADD activates (+) RIPK1 by physical interaction [PMID 18485876]
CASP8 activates (+) BID by proteolytic processing [PMID 9727491, 9727492]
CASP8 inhibits (-) RIPK1 by proteolytic processing [PMID 8657102, 10469655, 11002417, 11002422, 11042193, 12842894]
CASP8 activates (+) CASP3 by proteolytic processing [PMID 9765224, 11437602]
CASP8 activates (+) CASP7. Also Extracted automatically from Kegg XML filespath:hsa04210 [PMID 18329793]
BID inhibits (-) BCL2L1 by physical interaction [PMID 9727492, 15694340]
BID inhibits (-) BCL2L2 by physical interaction [PMID 15694340]
BID activates (+) BAK1 by physical interaction [PMID 10950869]
BID activates (+) BAX by physical interaction [PMID 15574335]
BCL2L1 inhibits (-) BAK1 by physical interaction [PMID 11175750, 18178565]
BCL2L1 inhibits (-) BAX by physical interaction [PMID 9111042, 9153240, 9742125, 11283018, 18178565]
BCL2L2 inhibits (-) BAK1 by physical interaction [PMID 10381646, 15901672, 18178565]
BCL2L2 inhibits (-) BAX by physical interaction [PMID 18178565]
BAK1 activates (+) BAK1 by physical interaction [PMID 17157251]
BAK1 activates (+) BAX by physical interaction [PMID 11571294]
BAK1 activates (+) CYCS by indirect [PMID 11326099, 12232790]
BAK1 activates (+) AIFM1 by indirect [PMID 12232790]
BAK1 activates (+) ENDOG by indirect [PMID 12232790]
BAK1 activates (+) DIABLO by indirect [PMID 12232790]
BAK1 activates (+) HTRA2 by indirect [PMID 12232790]
BAX activates (+) BAX by physical interaction [PMID 9670005]
BAX activates (+) CYCS by indirect [PMID 11326099, 12232790]
BAX activates (+) AIFM1 by indirect [PMID 12232790]
BAX activates (+) ENDOG by indirect [PMID 12232790]
BAX activates (+) DIABLO by indirect [PMID 12232790]
BAX activates (+) HTRA2 by indirect [PMID 12232790]
CYCS activates (+) APAF1 by physical interaction [PMID 9267021]
APAF1 activates (+) CASP9 by physical interaction [PMID 9488720, 9922454]
AIFM1 activates (+) DNA fragmentation [PMID 9989411]
ENDOG activates (+) DNA fragmentation [PMID 11452314]
DIABLO inhibits (-) BIRC5 by physical interaction [PMID 12660240]
DIABLO inhibits (-) XIAP by physical interaction [PMID 10929712, 17560374]
DIABLO inhibits (-) BIRC3 by physical interaction [PMID 10929712]
DIABLO inhibits (-) BIRC2 by physical interaction [PMID 10929712]
DIABLO inhibits (-) BIRC6 by physical interaction [PMID 15200957]
BIRC5 inhibits (-) CASP3 by physical interaction [PMID 9850056]
BIRC5 inhibits (-) CASP9 by physical interaction [PMID 11069302]
BIRC5 inhibits (-) CASP7 by physical interaction [PMID 11170436]
HTRA2 inhibits (-) XIAP by physical interaction [PMID 11604410, 11606597, 11803371]
HTRA2 inhibits (-) BIRC3 by physical interaction [PMID 11583623]
HTRA2 inhibits (-) BIRC2 by physical interaction [PMID 11583623, 11604410]
HTRA2 inhibits (-) BIRC6 by physical interaction [PMID 15200957]
XIAP inhibits (-) CASP3 by ubiquitination [PMID 9230442, 9525868, 11447297, 11927604]
XIAP inhibits (-) CASP3 by physical interaction [PMID 9990849]
XIAP inhibits (-) CASP9 by physical interaction [PMID 11390657, 11927604, 12042762]
XIAP inhibits (-) CASP7 by physical interaction [PMID 9230442, 9525868, 11359776]
BIRC3 inhibits (-) CASP3 by physical interaction [PMID 9384571, 9990849, 12042762]
BIRC3 inhibits (-) CASP9 by physical interaction [PMID 9545235, 9990849]
BIRC3 inhibits (-) CASP7 by physical interaction [PMID 9384571]
BIRC2 inhibits (-) CASP3 by physical interaction [PMID 9384571, 9990849, 12042762]
BIRC2 inhibits (-) CASP9 by physical interaction [PMID 9545235, 9990849]
BIRC2 inhibits (-) CASP7 by physical interaction [PMID 9384571]
CASP10 activates (+) BID by proteolytic processing [PMID 16186808]
CASP10 inhibits (-) RIPK1 by proteolytic processing [PMID 16186808]
CASP10 activates (+) CASP3 by proteolytic processing [PMID 9765224, 11717445]
RIPK1 activates (+) FADD by physical interaction [PMID 11002422]
RIPK1 activates (+) IKK complex by physical interaction [PMID 12654725]
IKK complex inhibits (-) NFKBIE by phosphorylation [PMID 10644043]
IKK complex inhibits (-) NFKBIB by phosphorylation [PMID 10644043]
IKK complex inhibits (-) NFKBIA by phosphorylation [PMID 10644043]
BCL2 inhibits (-) BAK1 by physical interaction [PMID 9463381]
BCL2 inhibits (-) BAX [PMID 8358790, 9111042, 9463381]
ACIN1 activates (+) chromatin condensation by transcription regulation [PMID 10490026]
CASP6 inhibits (-) LMNA by proteolytic processing [PMID 8710882]
LMNA activates (+) nuclear integrity [PMID 17504143]
CTNNB1 activates (+) cytosk. stability [PMID 17854762]
DFFB activates (+) DNA fragmentation by transcription regulation [PMID 9108473]
EIF2A activates (+) cap-dependent translation initiation [PMID 14635255]
EIF2S2 activates (+) cap-dependent translation initiation [PMID 14635255]
EIF2S3 activates (+) cap-dependent translation initiation [PMID 14635255]
EIF3J activates (+) cap-dependent translation initiation by dephosphorylation [PMID 10672017]
EIF4B activates (+) cap-dependent translation initiation [PMID 14635255]
EIF4EBP1 activates (+) cap-dependent translation initiation [PMID 10672017]
EIF4G1 activates (+) cap-dependent translation initiation [PMID 9819442, 10611228]
EIF4G3 activates (+) cap-dependent translation initiation [PMID 10611228, 10672017]
GORASP1 inhibits (-) Golgi fragmentation [PMID 9346242]
GSN activates (+) cytosk. stability [PMID 10047530]
cytosk. stability inhibits (-) membrane blebbing [PMID 10459006]
CASP3 inhibits (-) EIF4G2 by proteolytic processing [PMID 10611228, 10672017]
CASP3 activates (+) ROCK1 by proteolytic processing [PMID 11283607]
CASP3 activates (+) CASP2 by proteolytic processing [PMID 9261102, 9922454]
CASP3 activates (+) CASP8 by proteolytic processing. feedback activation loop [PMID 9922454]
CASP3 inhibits (-) BIRC2 by proteolytic processing [PMID 11106668]
CASP3 activates (+) CASP10 by proteolytic processing. feedback activation loop [PMID 9922454]
CASP3 inhibits (-) BCL2 by proteolytic processing. converts it to pro-apoptotic molecule [PMID 9395403]
CASP3 activates (+) ACIN1 by proteolytic processing [PMID 10490026]
CASP3 activates (+) CASP6 by proteolytic processing [PMID 17899380]
CASP3 inhibits (-) CTNNB1 by proteolytic processing [PMID 9348292]
CASP3 inhibits (-) EIF2A by proteolytic processing [PMID 10734073]
CASP3 inhibits (-) EIF2S2 by proteolytic processing [PMID 10672017]
CASP3 inhibits (-) EIF2S3 by proteolytic processing [PMID 10672017]
CASP3 inhibits (-) EIF3J by proteolytic processing [PMID 10672017]
CASP3 inhibits (-) EIF4B by proteolytic processing [PMID 11274152]
CASP3 inhibits (-) EIF4EBP1 by proteolytic processing [PMID 10672017]
CASP3 inhibits (-) EIF4G1 by proteolytic processing [PMID 9819442, 10611228]
CASP3 inhibits (-) EIF4G3 by proteolytic processing [PMID 10611228, 10672017]
CASP3 inhibits (-) GORASP1 by proteolytic processing [PMID 11815631]
CASP3 activates (+) GSN by proteolytic processing. ]generates an N-terminal fragment that cleaves actin in a Ca2+ independent manner, super-active. [PMID 9323209, 9930654]
CASP3 inhibits (-) SPTAN1 by proteolytic processing [PMID 8910516, 9624143]
CASP3 inhibits (-) BIRC6 by proteolytic processing [PMID 15200957, 15507451]
CASP3 activates (+) CASP9 by proteolytic processing [PMID 8900201]
CASP3 activates (+) CASP7 by proteolytic processing [PMID 17899380]
CASP3 inhibits (-) PARP1 by proteolytic processing [PMID 7774019]
CASP3 inhibits (-) DFFA by proteolytic processing [PMID 9108473, 9422506]
BIRC6 inhibits (-) DIABLO by ubiquitination [PMID 15200957, 15300255, 15507451]
BIRC6 inhibits (-) HTRA2 by ubiquitination [PMID 15781261]
BIRC6 inhibits (-) CASP3 by physical interaction [PMID 15200957]
BIRC6 inhibits (-) CASP9 by physical interaction [PMID 15300255]
BIRC6 inhibits (-) CASP7 by physical interaction [PMID 15200957]
CASP9 activates (+) CASP3 by proteolytic processing [PMID 9390557]
CASP9 inhibits (-) BIRC6 by proteolytic processing [PMID 15507451]
CASP9 activates (+) CASP7 by proteolytic processing. Extracted automatically from Kegg XML filespath:hsa04210 [PMID 9922454, 17899380]
CASP7 inhibits (-) PARP1 by proteolytic processing [PMID 16374543]
CASP7 inhibits (-) DFFA by proteolytic processing [PMID 10318789]
PARP1 activates (+) DNA repair [PMID 18468963]
DFFA inhibits (-) DFFB by physical interaction [PMID 10527860, 10932250]
 consists of CRADD, PIDD1, CASP2
DISC (Primary complex) FADD, CASP8, CASP10 consists of CFLAR, FAS
APAF1-CASP9 precursor consists of CYCS, CASP9, APAF1

Genes (91): ACIN1, AIFM1, AKT1, APAF1, ATG5, BAD, BAK1, BAX, BBC3, BCL2, BCL2A1, BCL2L1, BCL2L10, BCL2L11, BCL2L2, BID, BIK, BIRC2, BIRC3, BIRC5, BIRC6, BIRC7, BIRC8, BMF, BNIP3, CASP10, CASP2, CASP3, CASP6, CASP7, CASP8, CASP9, CDK1, CFLAR, CRADD, CTNNB1, CYCS, DAPK1, DAPK3, DFFA, DFFB, DIABLO, DYNLL1, EIF2A, EIF2S2, EIF2S3, EIF3J, EIF4B, EIF4EBP1, EIF4G1, EIF4G2, EIF4G3, ENDOG, FADD, FAS, FASLG, GOLGA3, GORASP1, GSN, HRK, HTRA2, LMNA, MCL1, MYL10, MYL12A, MYL12B, MYL5, MYL7, NAIP, NFKBIA, NFKBIB, NFKBIE, PARP1, PIDD1, PMAIP1, PPP1CA, RIPK1, ROCK1, RPS6KA1, RPS6KA3, SH3GLB1, SPTAN1, TNF, TNFRSF10A, TNFRSF10B, TNFRSF10C, TNFRSF1A, TNFSF10, TRADD, TRAF2, XIAP

Map: Apoptosis
Apoptosis, or type I cell death, is a form of programmed cell death characterized by fragmentation of the cytoplasm and nucleus, chromatin condensation and fragmentation, cytoskeletal collapse, membrane blebbing, and finally, disintegration of the cell into apoptotic bodies, which are engulfed by adjacent cells, thereby avoiding an inflammatory response. It serves to model tissues during embryonic development, to regulate cell number by eliminating excess cells, and to remove damaged, mutated or infected cells. Defective or excessive apoptosis can lead to cancer or autoimmune and degenerative diseases, respectively. Apoptosis is executed by a family of cysteine proteases, the caspases, which function in a proteolytic cascade that is initiated by either the intrinsic mitochondrial-based pathway leading to apoptosome formation, or the extrinsic pathway, which involves activation of death receptors by their extracellular ligands to form the DISC. The most distal caspases, known as the executioner caspases, cleave numerous cellular substrates, thereby leading to specific dismantling of the cell. Apoptosis is regulated by multiple proteins at several levels, including the Bcl-2 family, which regulate the release of apoptogenic factors from the mitochondria, and the IAP family, which regulate caspase activity, and is countered by survival signals eminating from the NF-kB signaling pathway. Although most of the regulation occurs at the post-translational level, involving protein-protein interactions, proteolysis, changes in subcellular localization and phosphorylation, transcriptional control, such as by p53, can also modulate the expression levels of several key apoptotic proteins. | ||| | | | |